MNXR200835: [Co(II) methylated amine-specific corrinoid protein] reductase

Reaction: 2 Co(I)-[dimethylamine-specific corrinoid protein] (MNXM1090253) + A (MNXM35) + ADP (MNXM40333) + phosphate (MNXM9) = AH2 (MNXM1105763) + 2 Co(II)-[dimethylamine-specific corrinoid protein] (MNXM1563220) + ATP (MNXM3) + H2O (WATER)
Not balanced or not checked.
Compounds:
- Co(I)-[dimethylamine-specific corrinoid protein] (MNXM1090253; rheaG:11123)
- A (MNXM35; chebi:13193), H4*, charge 0, SMILES [H][*]([H])([H])[H]
- ADP (MNXM40333; chebi:456216), C10H12N5O10P2, charge -3, SMILES NC1=NC=NC2=C1N=CN2[C@@H]1O[C@H](COP(=O)([O-])OP(=O)([O-])[O-])[C@@H](O)[C@H]1O
- phosphate (MNXM9; chebi:43474), HO4P, charge -2, SMILES [H]OP(=O)([O-])[O-]
- AH2 (MNXM1105763; chebi:17499), H4*, charge 0, SMILES [H][*]([H])([H])[H]
- Co(II)-[dimethylamine-specific corrinoid protein] (MNXM1563220; rheaG:16919)
- ATP (MNXM3; chebi:30616), C10H12N5O13P3, charge -4, SMILES NC1=NC=NC2=C1N=CN2[C@@H]1O[C@H](COP(=O)([O-])OP(=O)([O-])OP(=O)([O-])[O-])[C@@H](O)[C@H]1O
- H2O (WATER; mnx:WATER), H2O, charge 0, SMILES [H]O[H]
EC numbers: 1.16.99.1 ([Co(II) methylated amine-specific corrinoid protein] reductase)

The same reaction in each source database:
- Rhea 65832: 2 Co(II)-[dimethylamine-specific corrinoid protein] + AH2 + ATP + H2O = 2 Co(I)-[dimethylamine-specific corrinoid protein] + A + ADP + phosphate + 3 H(+)
